EC 4.1.1.16: Hydroxyglutamate decarboxylase (BRENDA)
Reaction: 3-hydroxy-L-glutamate = 4-Amino-3-hydroxybutanoate + CO2
Class: Lyases > Carbon-carbon lyases > Carboxy-lyases
Synonyms: Decarboxylase, hydroxyglutamate

Protein:
- Escherichia coli [Umbreit 1953]

Substrates and products:
- 3-Hydroxy-L-glutamate -> 4-Amino-3-hydroxybutanoate + CO2; Escherichia coli [Umbreit 1953]

Cofactors:
- pyridoxal 5'-phosphate (coenzyme); Escherichia coli [Umbreit 1953]

References:
[Umbreit 1953] Umbreit, W.W.; Heneage, P. beta-Hydroxyglutamic acid decarboxylase (1953), J. Biol. Chem., 201, 15-20.